GNPDA1 (glucosamine-6-phosphate deaminase 1)
Signalling relations curated in SPIKE. Organism: Homo sapiens.

Interacts with: EWSR1 (IP) [PMID 16189514, 16713569]; MCC (Y2H) [PMID 17145710]